# TRIM28 (tripartite motif containing 28)

Organism: Homo sapiens
Source: CollecTRI2
Regulator class: transcription cofactor
Content: signed links from curated resources and from text mining of abstracts (ExTRI2); counts in brackets are statements of an increase or a decrease

Activated targets (65):
- AR (androgen receptor): ExTRI2 (2 up, 0 down); PMID 23563173
- AXIN2 (axin 2): ExTRI2; PMID 28895414
- BCL2 (BCL2 apoptosis regulator): ExTRI2; PMID 29115614
- BCRP1 (BCR pseudogene 1): ExTRI2; PMID 26770323
- CBX8 (chromobox 8): ExTRI2; PMID 37709991
- CCL2 (C-C motif chemokine ligand 2): ExTRI2; PMID 28159803
- CCNA2 (cyclin A2): ExTRI2; PMID 18590578, 29569972
- CD274 (CD274 molecule): ExTRI2 (4 up, 2 down); PMID 34848497, 37357254, 32265228
- CD44 (CD44 molecule (IN blood group)): ExTRI2; PMID 25421577
- CDH2 (cadherin 2): ExTRI2 (2 up, 0 down); PMID 24983967, 27412325, 28895414
- CEBPB (CCAAT enhancer binding protein beta): ExTRI2; PMID 11711437
- CTNNB1 (catenin beta 1): ExTRI2; PMID 28895414
- CTTN (cortactin): ExTRI2; PMID 37443302
- CXCL3 (C-X-C motif chemokine ligand 3): ExTRI2; PMID 37865804
- CXCL8 (C-X-C motif chemokine ligand 8): ExTRI2; PMID 25160591, 29581850
- DCT (dopachrome tautomerase): ExTRI2; PMID 20032463
- DDX5 (DEAD-box helicase 5): ExTRI2; PMID 35549637
- EREG (epiregulin): ExTRI2; PMID 25421577
- HMOX1 (heme oxygenase 1): ExTRI2; PMID 21382013
- ICAM1 (intercellular adhesion molecule 1): ExTRI2; PMID 28159803
- IL17A (interleukin 17A): ExTRI2; PMID 29651155
- IL17F (interleukin 17F): ExTRI2; PMID 29651155
- IL6 (interleukin 6): ExTRI2 (2 up, 2 down); PMID 25160591, 21810609, 28159803
- ILF3 (interleukin enhancer binding factor 3): ExTRI2 (2 up, 0 down); PMID 31320749
- ITGA6 (integrin subunit alpha 6): ExTRI2 (2 up, 0 down); PMID 34497119
- KDR (kinase insert domain receptor): ExTRI2 (2 up, 0 down); PMID 28159803
- KLF4 (KLF transcription factor 4): ExTRI2; PMID 36100837
- MAGEC2 (MAGE family member C2): ExTRI2 (4 up, 0 down); PMID 30309319, 9224613, 35743282
- MEG3 (maternally expressed 3): ExTRI2; PMID 26527006
- METTL21C (methyltransferase 21C, AARS1 lysine): ExTRI2; PMID 37070069
- MFN2 (mitofusin 2): ExTRI2; PMID 27364555
- MIRLET7C (microRNA let-7c): ExTRI2; PMID 34186058
- MITF (melanocyte inducing transcription factor): ExTRI2 (2 up, 0 down); PMID 20032463, 37236596
- MMP1 (matrix metallopeptidase 1): ExTRI2; PMID 25421577
- MMP2 (matrix metallopeptidase 2): ExTRI2 (2 up, 0 down); PMID 31351049, 25421577
- MMP9 (matrix metallopeptidase 9): ExTRI2; PMID 31351049
- MTOR (mechanistic target of rapamycin kinase): ExTRI2; PMID 34100380
- NANOG (Nanog homeobox): ExTRI2; PMID 36100837
- NDRG1 (N-myc downstream regulated 1): ExTRI2; PMID 31253870
- NFE2L2 (NFE2 like bZIP transcription factor 2): ExTRI2 (2 up, 0 down); PMID 21382013
- NLRP3 (NLR family pyrin domain containing 3): ExTRI2; PMID 34373456
- NOS2 (nitric oxide synthase 2): ExTRI2; PMID 32673994
- NQO1 (NAD(P)H quinone dehydrogenase 1): ExTRI2; PMID 21382013
- NR4A1 (nuclear receptor subfamily 4 group A member 1): ExTRI2; PMID 19321449
- PCNA (proliferating cell nuclear antigen): ExTRI2; PMID 29569972, 35799276
- PDGFRB (platelet derived growth factor receptor beta): ExTRI2 (4 up, 0 down); PMID 32162409
- PGP (phosphoglycolate phosphatase): ExTRI2; PMID 26770323
- POU5F1 (POU class 5 homeobox 1): ExTRI2 (3 up, 0 down); PMID 33451972, 32895487
- PPARG (peroxisome proliferator activated receptor gamma): ExTRI2; PMID 31000713, 25882849
- PTGDR (prostaglandin D2 receptor): ExTRI2; PMID 11331592
- PTGS2 (prostaglandin-endoperoxide synthase 2): ExTRI2 (2 up, 0 down); PMID 25421577
- RUNX2 (RUNX family transcription factor 2): ExTRI2; PMID 36705791
- S100A4 (S100 calcium binding protein A4): ExTRI2; PMID 17273560
- SELE (selectin E): ExTRI2; PMID 28159803
- SLC1A5 (solute carrier family 1 member 5): ExTRI2; PMID 29669285
- SNCA (synuclein alpha): ExTRI2 (2 up, 0 down); PMID 29863470, 27779468
- STAT3 (signal transducer and activator of transcription 3): ExTRI2 (2 up, 1 down); PMID 23740979, 24836891, 34453123, 37443302
- TARDBP (TAR DNA binding protein): ExTRI2; PMID 36062323
- TNFRSF1B (TNF receptor superfamily member 1B): ExTRI2 (2 up, 0 down); PMID 28159803
- TRAJ60 (T cell receptor alpha joining 60 (pseudogene)): ExTRI2; PMID 23169648
- TWIST1 (twist family bHLH transcription factor 1): ExTRI2 (3 up, 0 down); PMID 27412325
- TYRP1 (tyrosinase related protein 1): ExTRI2; PMID 20032463
- VCAM1 (vascular cell adhesion molecule 1): ExTRI2; PMID 28159803
- VIM (vimentin): ExTRI2, TFactS (2 up, 0 down); PMID 28895414, 24861921
- ZNF10 (zinc finger protein 10): ExTRI2; PMID 24498343

Repressed targets (69):
- ACE2 (angiotensin converting enzyme 2): ExTRI2 (0 up, 3 down); PMID 34146659
- ACTA1 (actin alpha 1, skeletal muscle): ExTRI2 (0 up, 2 down); PMID 31351049, 36705791
- AKT1 (AKT serine/threonine kinase 1): ExTRI2; PMID 36680774, 34100380
- ALDOA (aldolase, fructose-bisphosphate A): SIGNOR (0 up, 3 down); PMID 17900823
- ARHGAP24 (Rho GTPase activating protein 24): ExTRI2; PMID 34785774
- BCL2A1 (BCL2 related protein A1): ExTRI2; PMID 30042493
- BCL9 (BCL9 transcription coactivator): ExTRI2; PMID 32869873
- BIRC3 (baculoviral IAP repeat containing 3): ExTRI2; PMID 25543143
- BOK (BCL2 family apoptosis regulator BOK): ExTRI2; PMID 30471638
- CARM1 (coactivator associated arginine methyltransferase 1): ExTRI2; PMID 36659810
- CCND2 (cyclin D2): ExTRI2 (0 up, 2 down); PMID 9224613, 35743282
- CD33 (CD33 molecule): ExTRI2; PMID 9195130
- CD38 (CD38 molecule): ExTRI2; PMID 9195130
- CDH1 (cadherin 1): ExTRI2 (0 up, 4 down); PMID 24983967, 30349292, 27412325, 28895414, 24861921
- CDKN1A (cyclin dependent kinase inhibitor 1A): ExTRI2 (5 up, 10 down); PMID 26476730, 17056014, 17079232, 17942393, 25160591, 9224613, 35743282, 30616203
- CFLAR (CASP8 and FADD like apoptosis regulator): ExTRI2; PMID 35044632
- CHD1L (chromodomain helicase DNA binding protein 1 like): ExTRI2; PMID 32869873
- CREB1 (cAMP responsive element binding protein 1): ExTRI2 (0 up, 2 down); PMID 36476351
- CSF1R (colony stimulating factor 1 receptor): ExTRI2 (0 up, 2 down); PMID 15304350, 18281035
- CTNND2 (catenin delta 2): ExTRI2 (0 up, 2 down); PMID 27976729
- DLK1 (delta like non-canonical Notch ligand 1): ExTRI2; PMID 33008113
- DUOX2 (dual oxidase 2): ExTRI2; PMID 32673994
- E2F1 (E2F transcription factor 1): ExTRI2 (1 up, 1 down); PMID 28498400, 11331592
- E2F3 (E2F transcription factor 3): TRRUST; PMID 23060449
- E2F4 (E2F transcription factor 4): TRRUST; PMID 23060449
- ERBB4 (erb-b2 receptor tyrosine kinase 4): ExTRI2; PMID 20858735
- FASN (fatty acid synthase): ExTRI2; PMID 34231239
- FBP1 (fructose-bisphosphatase 1): ExTRI2 (0 up, 2 down); PMID 28394358
- FGF2 (fibroblast growth factor 2): ExTRI2 (0 up, 2 down); PMID 24829459
- GADD45A (growth arrest and DNA damage inducible alpha): ExTRI2 (1 up, 2 down); PMID 24829459, 17942393
- GPX1 (glutathione peroxidase 1): ExTRI2 (0 up, 2 down); PMID 33398366
- GREM1 (gremlin 1, DAN family BMP antagonist): ExTRI2 (0 up, 2 down); PMID 36680774
- HBE1 (hemoglobin subunit epsilon 1): ExTRI2 (0 up, 2 down); PMID 35743282, 9224613
- HIF1A (hypoxia inducible factor 1 subunit alpha): ExTRI2; PMID 12682018
- HMGXB4 (HMG-box containing 4): ExTRI2; PMID 37108449
- HSPA1B (heat shock protein family A (Hsp70) member 1B): ExTRI2; PMID 25173174
- ID1 (inhibitor of DNA binding 1): ExTRI2, TRRUST; PMID 21876767
- IFIH1 (interferon induced with helicase C domain 1): ExTRI2 (0 up, 4 down); PMID 34497149
- IFNB1 (interferon beta 1): ExTRI2 (2 up, 2 down); PMID 34497149, 30323812, 35458419
- IFNGR2 (interferon gamma receptor 2): ExTRI2; PMID 34146659
- IRF1 (interferon regulatory factor 1): ExTRI2; PMID 18381204
- IRF7 (interferon regulatory factor 7): ExTRI2 (0 up, 2 down); PMID 21940674
- ITGB3 (integrin subunit beta 3): ExTRI2; PMID 37372979
- JUNB (JunB proto-oncogene, AP-1 transcription factor subunit): ExTRI2; PMID 36341538
- L1CAM (L1 cell adhesion molecule): ExTRI2; PMID 37221223
- LAP3 (leucine aminopeptidase 3): ExTRI2; PMID 32673994
- MEST (mesoderm specific transcript): ExTRI2 (0 up, 2 down); PMID 18923144
- MIR874 (microRNA 874): ExTRI2 (0 up, 2 down); PMID 9224613, 35743282
- MYC (MYC proto-oncogene, bHLH transcription factor): ExTRI2 (0 up, 5 down); PMID 11585818, 17786314, 16173081, 15304350, 18281035
- NOS3 (nitric oxide synthase 3): ExTRI2; PMID 32725144
- OLR1 (oxidized low density lipoprotein receptor 1): ExTRI2 (1 up, 1 down); PMID 32725144
- PAX3 (paired box 3): ExTRI2 (0 up, 2 down); PMID 16945326
- PDE1B (phosphodiesterase 1B): ExTRI2; PMID 38170777
- PPARA (peroxisome proliferator activated receptor alpha): ExTRI2; PMID 38148374
- RBPJ (recombination signal binding protein for immunoglobulin kappa J region): ExTRI2; PMID 24696491
- RIGI (RNA sensor RIG-I): ExTRI2; PMID 34497149
- SIX3 (SIX homeobox 3): ExTRI2; PMID 32051553
- SOX3 (SRY-box transcription factor 3): ExTRI2; PMID 37894405
- SOX6 (SRY-box transcription factor 6): ExTRI2 (0 up, 2 down); PMID 9224613, 35743282
- SOX9 (SRY-box transcription factor 9): ExTRI2; PMID 23519980, 34419074
- TAGLN (transgelin): ExTRI2; PMID 31351049
- TERT (telomerase reverse transcriptase): ExTRI2; PMID 34518220
- TGFB1 (transforming growth factor beta 1): ExTRI2 (0 up, 2 down); PMID 32673994
- THSD4 (thrombospondin type 1 domain containing 4): ExTRI2; PMID 33875786
- TNF (tumor necrosis factor): ExTRI2; PMID 22995936
- TP53 (tumor protein p53): ExTRI2 (2 up, 5 down); PMID 16107876, 29115614, 17056014, 25160591, 28851455, 17942928, 33328571, 29321472
- TRIM24 (tripartite motif containing 24): ExTRI2 (1 up, 1 down); PMID 30479348, 32743551
- ZNF224 (zinc finger protein 224): ExTRI2 (0 up, 2 down); PMID 21187159, 25585209
- ZNF256 (zinc finger protein 256): ExTRI2; PMID 18060868

Targets with no sign in the literature, given a positive sign by the database's default rules (35):
- BAX (BCL2 associated X, apoptosis regulator): ExTRI2; PMID 17942393
- BBC3 (BCL2 binding component 3): ExTRI2; PMID 17942393
- BMP4 (bone morphogenetic protein 4): ExTRI2; PMID 26359909
- CCL5 (C-C motif chemokine ligand 5): ExTRI2; PMID 29998198
- CDC25A (cell division cycle 25A): ExTRI2; PMID 18590578
- CDK1 (cyclin dependent kinase 1): ExTRI2; PMID 18590578
- CDK9 (cyclin dependent kinase 9): ExTRI2; PMID 30652970
- COLQ (collagen like tail subunit of asymmetric acetylcholinesterase): ExTRI2; PMID 37852757
- GAPDH (glyceraldehyde-3-phosphate dehydrogenase): ExTRI2; PMID 29286140
- GFER (growth factor, augmenter of liver regeneration): ExTRI2; PMID 37021556
- HBB (hemoglobin subunit beta): ExTRI2; PMID 9224613
- IFNG (interferon gamma): IntAct; PMID 23543754
- IL2RG (interleukin 2 receptor subunit gamma): ExTRI2; PMID 11261789
- LIN28A (lin-28 RNA binding posttranscriptional regulator A): ExTRI2; PMID 35262736
- MAPT (microtubule associated protein tau): ExTRI2; PMID 27779468
- MAS1 (MAS1 proto-oncogene, G protein-coupled receptor): ExTRI2; PMID 21092094
- MAVS (mitochondrial antiviral signaling protein): ExTRI2; PMID 37119745
- MDM2 (MDM2 proto-oncogene): ExTRI2; PMID 33328571
- MYOD1 (myogenic differentiation 1): ExTRI2; PMID 25737281
- NT5E (5'-nucleotidase ecto): ExTRI2; PMID 37835536
- PMAIP1 (phorbol-12-myristate-13-acetate-induced protein 1): ExTRI2; PMID 17942393
- POMC (proopiomelanocortin): ExTRI2; PMID 19321449
- PROM1 (prominin 1): ExTRI2; PMID 36077272
- RBMY1A1 (RNA binding motif protein Y-linked family 1 member A1): ExTRI2; PMID 28115466
- RIF1 (replication timing regulatory factor 1): ExTRI2; PMID 34786738
- RLIM (ring finger protein, LIM domain interacting): ExTRI2; PMID 33328571
- S100A9 (S100 calcium binding protein A9): ExTRI2; PMID 12167632
- SETDB1 (SET domain bifurcated histone lysine methyltransferase 1): ExTRI2; PMID 25938714
- SRGN (serglycin): ExTRI2; PMID 26725010
- TIMM8A (translocase of inner mitochondrial membrane 8A): ExTRI2; PMID 26770323
- ZFX (zinc finger protein X-linked): ExTRI2; PMID 19339689
- ZNF274 (zinc finger protein 274): TRRUST; PMID 21170338
- ZNF429 (zinc finger protein 429): ExTRI2; PMID 22801370
- ZNF763 (zinc finger protein 763): ExTRI2; PMID 27029610, 17542650
- ZNF845 (zinc finger protein 845): ExTRI2; PMID 29284678
